IL18
Organism: Homo sapiens
Identifier: Q14116
Protein name: Interleukin-18

Regulation collected from pathway and interaction resources:
IL18BP (Interleukin-18-binding protein) inhibits IL18 [HINT, HPRD, InnateDB, Wang; PMID 11907126, 35398099, 10023777, 10094485, 10655506, 11278524, 12381835, 18203261]
CASP1 (Caspase-1) activates IL18 [HINT, HPRD, InnateDB, KEGG, KEGG-MEDICUS, SPIKE, Wang; PMID 12096920, 15326478, 9121587, 9334240, 22270365, 17039247]
CASP5 (Caspase-5) activates IL18 [InnateDB, SPIKE; PMID 9121587, 17039247]
CASP1 complex activates IL18 [SIGNOR; PMID 9334240]
CASP3 complex activates IL18 [SIGNOR; PMID 9334240]
Signalling regulators without a cited paper, each inhibits IL18: ADAM10, ADAM33, CRH, MAP3K7 [Wang]
Signalling regulators without a cited paper, each activates IL18: CASP1+NLRP3+PYCARD [KEGG-MEDICUS]; CES2, JUN, NFKB1 [KEGG]; FN1, IFNG, MAPK3, POMC, STAT1, STAT3, TF, TGFB1, VEGFD [Wang]
NFKB1 complex induces transcription of IL18 [CytReg, ExTRI, TRRUST; PMID 10227974, 15178407, 15963597, 17399992]
NFKB1+NFKB2 complex induces transcription of IL18 [CytReg, ExTRI, TRRUST; PMID 10227974, 15178407, 15963597, 17399992]
NFKB1+REL complex induces transcription of IL18 [CytReg, ExTRI, TRRUST; PMID 10227974, 15178407, 15963597, 17399992]
NFKB1+RELA complex induces transcription of IL18 [CytReg, ExTRI, TRRUST; PMID 10227974, 15178407, 15963597, 17399992]
NFKB1+RELB complex induces transcription of IL18 [CytReg, ExTRI, TRRUST; PMID 10227974, 15178407, 15963597, 17399992]
NFKB2 complex induces transcription of IL18 [CytReg, ExTRI, TRRUST; PMID 10227974, 15178407, 15963597, 17399992]
NFKB2+REL complex induces transcription of IL18 [CytReg, ExTRI, TRRUST; PMID 10227974, 15178407, 15963597, 17399992]
NFKB2+RELA complex induces transcription of IL18 [CytReg, ExTRI, TRRUST; PMID 10227974, 15178407, 15963597, 17399992]
NFKB2+RELB complex induces transcription of IL18 [CytReg, ExTRI, TRRUST; PMID 10227974, 15178407, 15963597, 17399992]
REL complex induces transcription of IL18 [CytReg, ExTRI, TRRUST; PMID 10227974, 15178407, 15963597, 17399992]
RELA complex induces transcription of IL18 [CytReg, ExTRI, TRRUST; PMID 10227974, 15178407, 15963597, 17399992]
RELA+RELB complex induces transcription of IL18 [CytReg, ExTRI, TRRUST; PMID 10227974, 15178407, 15963597, 17399992]
RELB complex induces transcription of IL18 [CytReg, ExTRI, TRRUST; PMID 10227974, 15178407, 15963597, 17399992]
REL+RELA complex induces transcription of IL18 [CytReg, ExTRI, TRRUST; PMID 10227974, 15178407, 15963597, 17399992]
REL+RELB complex induces transcription of IL18 [CytReg, ExTRI, TRRUST; PMID 10227974, 15178407, 15963597, 17399992]
IRF1 (Interferon regulatory factor 1) induces transcription of IL18 [CytReg, ExTRI, GEREDB; PMID 10421776, 10975835, 11180100]
IRF8 (Interferon regulatory factor 8) induces transcription of IL18 [CytReg, ExTRI; PMID 10438937, 10975835, 15850451]
NFKB1 (Nuclear factor NF-kappa-B p105 subunit) induces transcription of IL18 [CytReg, KEGG, TRRUST, DoRothEA confidence A; PMID 10227974, 15963597, 17399992]
RELA (Transcription factor p65) induces transcription of IL18 [CytReg, KEGG, TRRUST, DoRothEA confidence A; PMID 10227974, 15963597, 17399992]
AR (Androgen receptor) induces transcription of IL18 [ExTRI, HTRIdb; PMID 15178407, 20610535]
FOS (Protein c-Fos) induces transcription of IL18 [CytReg, ExTRI; PMID 10975835, 15543578]
SPI1 (Transcription factor PU.1) induces transcription of IL18 [ARACNe-GTEx, CytReg, ExTRI, TRRUST, DoRothEA confidence D; PMID 10438937, 14991611]
ATF2 (Cyclic AMP-dependent transcription factor ATF-2) induces transcription of IL18 [CytReg; PMID 21692767]
ATF4 (Cyclic AMP-dependent transcription factor ATF-4) represses transcription of IL18 [CytReg; PMID 21692767]
BCL6 (B-cell lymphoma 6 protein) induces transcription of IL18 [CytReg, ExTRI; PMID 12817026]
FOSB+JUN complex induces transcription of IL18 [CytReg, ExTRI, TFactS; PMID 10975835]
FOSB+JUNB complex induces transcription of IL18 [CytReg, ExTRI, TFactS; PMID 10975835]
FOSB+JUND complex induces transcription of IL18 [CytReg, ExTRI, TFactS; PMID 10975835]
FOSL1+JUN complex induces transcription of IL18 [CytReg, ExTRI, TFactS; PMID 10975835]
FOSL1+JUNB complex induces transcription of IL18 [CytReg, ExTRI, TFactS; PMID 10975835]
FOSL1+JUND complex induces transcription of IL18 [CytReg, ExTRI, TFactS; PMID 10975835]
FOSL2+JUN complex induces transcription of IL18 [CytReg, ExTRI, TFactS; PMID 10975835]
FOSL2+JUNB complex induces transcription of IL18 [CytReg, ExTRI, TFactS; PMID 10975835]
FOSL2+JUND complex induces transcription of IL18 [CytReg, ExTRI, TFactS; PMID 10975835]
FOS+JUN complex induces transcription of IL18 [CytReg, ExTRI, TFactS; PMID 10975835]
FOS+JUNB complex induces transcription of IL18 [CytReg, ExTRI, TFactS; PMID 10975835]
FOS+JUND complex induces transcription of IL18 [CytReg, ExTRI, TFactS; PMID 10975835]
FOXO1 (Forkhead box protein O1) induces transcription of IL18 [TFactS; PMID 15632117]
HDAC9 (Histone deacetylase 9) represses transcription of IL18 [TRRUST; PMID 11944905]
JUN complex induces transcription of IL18 [CytReg, ExTRI, TFactS; PMID 10975835]
JUN (Transcription factor Jun) induces transcription of IL18 [CytReg, TFactS; PMID 10975835]
JUNB complex induces transcription of IL18 [CytReg, ExTRI, TFactS; PMID 10975835]
JUNB+JUND complex induces transcription of IL18 [CytReg, ExTRI, TFactS; PMID 10975835]
JUND complex induces transcription of IL18 [CytReg, ExTRI, TFactS; PMID 10975835]
JUN+JUNB complex induces transcription of IL18 [CytReg, ExTRI, TFactS; PMID 10975835]
JUN+JUND complex induces transcription of IL18 [CytReg, ExTRI, TFactS; PMID 10975835]
hsa-miR-130a targets the mRNA of IL18 [miRTarBase; PMID 24801815]
Cleavage at Asp36 by CASP1 [SIGNOR; PMID 9334240]
Cleavage at Asp71 by CASP3 [SIGNOR; PMID 9334240]
Cleavage at Asp76 by CASP3 [SIGNOR; PMID 9334240]
Binding partners, no direction known: CASP3 [HPRD, InnateDB; PMID 9334240]; CASP4 [HINT, HPRD, InnateDB; PMID 12096920, 15326478, 37993712, 37993714, 9121587]

Intercellular roles and location: extracellular, intracellular, ligand, secreted
SIGNOR pathways: SARS-CoV CYTOKINE STORM